Pathway: lipid IV(A) biosynthesis
Organism: Escherichia coli O9:H4 (strain HS)

Class: Glycolipid biosynthesis

Sub-pathway: lipid IV(A) from (3R)-3-hydroxytetradecanoyl-[acyl-carrier-protein] and UDP-N-acetyl-alpha-D-glucosamine
Step 1 of 6: Acyl-[acyl-carrier-protein]--UDP-N-acetylglucosamine O-acyltransferase, gene lpxA (EcHS_A0183), UniProt A7ZWC7, EC 2.3.1.129
  a (3R)-hydroxyacyl-[ACP] + UDP-N-acetyl-alpha-D-glucosamine = a UDP-3-O-[(3R)-3-hydroxyacyl]-N-acetyl-alpha-D-glucosamine + holo-[ACP] [RHEA:67812]
  Location: Cytoplasm
  Evidence for the pathway: by sequence model
Step 2 of 6: UDP-3-O-acyl-N-acetylglucosamine deacetylase, gene lpxC (EcHS_A0102), UniProt A7ZW48, EC 3.5.1.108
  a UDP-3-O-[(3R)-3-hydroxyacyl]-N-acetyl-alpha-D-glucosamine + H2O = a UDP-3-O-[(3R)-3-hydroxyacyl]-alpha-D-glucosamine + acetate [RHEA:67816]
  Cofactors: Zn(2+)
  Evidence for the pathway: by sequence model
Step 4 of 6: UDP-2,3-diacylglucosamine hydrolase, gene lpxH (EcHS_A0599), UniProt A7ZXH9, EC 3.6.1.54
  UDP-2-N,3-O-bis[(3R)-3-hydroxytetradecanoyl]-alpha-D-glucosamine + H2O = 2-N,3-O-bis[(3R)-3-hydroxytetradecanoyl]-alpha-D-glucosaminyl 1-phosphate + UMP + 2 H(+) [RHEA:25213]
  Cofactors: Mn(2+)
  Location: Cell inner membrane; Peripheral membrane protein; Cytoplasmic side
  Evidence for the pathway: by sequence model
Step 5 of 6: Lipid-A-disaccharide synthase, gene lpxB (EcHS_A0184), UniProt A7ZWC8, EC 2.4.1.182
  2-N,3-O-bis[(3R)-3-hydroxytetradecanoyl]-alpha-D-glucosaminyl 1-phosphate + UDP-2-N,3-O-bis[(3R)-3-hydroxytetradecanoyl]-alpha-D-glucosamine = lipid A disaccharide (E. coli) + UDP + H(+) [RHEA:22668]
  a lipid X + a UDP-2-N,3-O-bis[(3R)-3-hydroxyacyl]-alpha-D-glucosamine = a lipid A disaccharide + UDP + H(+) [RHEA:67828]
  Evidence for the pathway: by sequence model
Step 6 of 6: Tetraacyldisaccharide 4'-kinase, gene lpxK (EcHS_A1022), UniProt A7ZYL7, EC 2.7.1.130
  a lipid A disaccharide + ATP = a lipid IVA + ADP + H(+) [RHEA:67840]
  Evidence for the pathway: by sequence model
